Organism: Vibrio cholerae serotype O1 (strain M66-2)

Sub-pathway: NAD(+) from deamido-NAD(+) (ammonia route)
Step 1 of 1: NH(3)-dependent NAD(+) synthetase, gene nadE (VCM66_A0203), UniProt C3LUM7, EC 6.3.1.5
  deamido-NAD(+) + NH4(+) + ATP = AMP + diphosphate + NAD(+) + H(+) [RHEA:21188]
  Evidence for the pathway: by sequence model

Sub-pathway: nicotinate D-ribonucleotide from nicotinate
Step 1 of 1: Nicotinate phosphoribosyltransferase, gene pncB (VCM66_A0096), UniProt C3LUC2, EC 6.3.4.21
  5-phospho-alpha-D-ribose 1-diphosphate + nicotinate + ATP + H2O = nicotinate beta-D-ribonucleotide + ADP + phosphate + diphosphate [RHEA:36163]
  Function: Catalyzes the synthesis of beta-nicotinate D-ribonucleotide from nicotinate and 5-phospho-D-ribose 1-phosphate at the expense of ATP.
  Evidence for the pathway: by sequence model

Sub-pathway: quinolinate from iminoaspartate
Step 1 of 1: Quinolinate synthase, gene nadA (VCM66_1756), UniProt C3LND6, EC 2.5.1.72
  iminosuccinate + dihydroxyacetone phosphate => quinolinate + phosphate + 2 H2O + H(+) [RHEA:25888]
  Cofactors: [4Fe-4S] cluster
  Location: Cytoplasm
  Function: Catalyzes the condensation of iminoaspartate with dihydroxyacetone phosphate to form quinolinate.
  Evidence for the pathway: by sequence model

Pathway: NAD(+) biosynthesis (cofactor biosynthesis) in Vibrio cholerae serotype O1 (strain M66-2).
